Reaction: Phosphatidylinositol(18:2(9Z,12Z)/18:2(9Z,12Z)) (MNXM1093616) + ATP (MNXM3) = 1-Phosphatidyl-1D-myo-inositol 4-phosphate(18:2(9Z,12Z)/18:2(9Z,12Z)) (MNXM1093672) + ADP (MNXM40333)
Not balanced or not checked.
Compounds:
- Phosphatidylinositol(18:2(9Z,12Z)/18:2(9Z,12Z)) (MNXM1093616; biggM:pail182_9_12)
- ATP (MNXM3; chebi:30616), C10H12N5O13P3, charge -4, SMILES NC1=NC=NC2=C1N=CN2[C@@H]1O[C@H](COP(=O)([O-])OP(=O)([O-])OP(=O)([O-])[O-])[C@@H](O)[C@H]1O
- 1-Phosphatidyl-1D-myo-inositol 4-phosphate(18:2(9Z,12Z)/18:2(9Z,12Z)) (MNXM1093672; biggM:pail4p182_9_12)
- ADP (MNXM40333; chebi:456216), C10H12N5O10P2, charge -3, SMILES NC1=NC=NC2=C1N=CN2[C@@H]1O[C@H](COP(=O)([O-])OP(=O)([O-])[O-])[C@@H](O)[C@H]1O

The same reaction in each source database:
- BiGG: ADP C10H12N5O10P2 + H+ + 1-Phosphatidyl-1D-myo-inositol 4-phosphate(18:2(9Z,12Z)/18:2(9Z,12Z)) = ATP C10H12N5O13P3 + Phosphatidylinositol(18:2(9Z,12Z)/18:2(9Z,12Z))

Names: Phosphatidylinositol 4-kinase (18:2(9Z,12Z)/18:2(9Z,12Z))

Source identifiers: BiGG PIP4K_LNA_LNA_c
MetaNetX MNXR160795
